Curated chemical-gene interactions, Comparative Toxicogenomics Database
Organism: Mus musculus

The compound results in increased activity of protein:
- Trpc1, Trpc2, Trpc3, Trpc4 (PMID 19289841)
- Mapk1, Mapk3 (PMID 19002953)
- Chrm1 (PMID 18316702)
- Slc9a1 (PMID 12842825)
- Trpc6 (PMID 17603544)

The compound results in increased expression of protein:
- Bcl2 (PMID 19200344)

The compound results in increased secretion of protein:
- Gcg (PMID 3329090)

The compound affects the expression of mRNA:
- Il10 (PMID 15698499)

The compound results in increased expression of mRNA:
- Il4 (PMID 15698499)

The compound results in decreased expression of mRNA:
- Tnf (PMID 15698499)

Interactions in context:
- ADCY5 protein results in increased susceptibility to the compound (PMID 12869393)
- the compound inhibits the reaction [APP protein modified form results in decreased expression of BCL2 protein] (PMID 10758335)
- the compound inhibits the reaction [APP protein modified form results in increased expression of BAX protein] (PMID 10758335)
- the compound inhibits the reaction [APP protein modified form results in increased expression of FOS protein] (PMID 10758335)
- the compound inhibits the reaction [APP protein modified form results in increased expression of TRP53 protein] (PMID 10758335)
- the compound inhibits the reaction [domoic acid results in increased localization of BAX protein] (PMID 19200344)
- the compound inhibits the reaction [domoic acid results in increased activity of CASP3 protein] (PMID 19200344)
- 1-(6-((3-methoxyestra-1,3,5(10)-trien-17-yl)amino)hexyl)-1H-pyrrole-2,5-dione inhibits the reaction [[the compound results in increased activity of CHRM1 protein] which results in increased abundance of Calcium] (PMID 18316702)
- 1-oleoyl-2-acetylglycerol promotes the reaction [[the compound results in increased activity of CHRM1 protein] which results in increased abundance of Calcium] (PMID 18316702)
- 2-aminoethoxydiphenyl borate inhibits the reaction [[the compound results in increased activity of CHRM1 protein] which results in increased abundance of Calcium] (PMID 18316702)
- Atropine inhibits the reaction [[the compound results in increased activity of CHRM1 protein] which results in increased abundance of Calcium] (PMID 18316702)
- [the compound results in increased activity of CHRM1 protein] which results in increased abundance of Calcium (PMID 18316702)
- Flufenamic Acid inhibits the reaction [[the compound results in increased activity of CHRM1 protein] which results in increased abundance of Calcium] (PMID 18316702)
- Gadolinium inhibits the reaction [[the compound results in increased activity of CHRM1 protein] which results in increased abundance of Calcium] (PMID 18316702)
- Lanthanum inhibits the reaction [[the compound results in increased activity of CHRM1 protein] which results in increased abundance of Calcium] (PMID 18316702)
- Pirenzepine inhibits the reaction [[the compound results in increased activity of CHRM1 protein] which results in increased abundance of Calcium] (PMID 18316702)
- Thapsigargin inhibits the reaction [[the compound results in increased activity of CHRM1 protein] which results in increased abundance of Calcium] (PMID 18316702)
- the compound binds to and results in increased activity of CHRM2 protein (PMID 11181912)
- the compound promotes the reaction [CHRM2 protein results in increased abundance of Inositol 1,4,5-Trisphosphate] (PMID 19002953)
- otenzepad inhibits the reaction [the compound promotes the reaction [CHRM2 protein results in increased abundance of Inositol 1,4,5-Trisphosphate]] (PMID 19002953)
- CHRM3 protein affects the susceptibility to the compound (PMID 14724830)
- CHRM3 protein results in increased susceptibility to the compound (PMID 19407017)
- NPY protein inhibits the reaction [the compound results in increased secretion of GCG protein] (PMID 3329090)
- HDC protein affects the susceptibility to the compound (PMID 12893847)
- [the compound co-treated with Glucose] results in increased secretion of INS1 protein (PMID 30761839)
- ethyl-1-(4-(2*3*3-trichloroacrylamide)phenyl)-5-(trifluoromethyl)-1H-pyrazole-4-carboxylate inhibits the reaction [the compound results in increased activity of TRPC3 protein] (PMID 19289841)
- 1-(6-((3-methoxyestra-1,3,5(10)-trien-17-yl)amino)hexyl)-1H-pyrrole-2,5-dione inhibits the reaction [the compound results in increased activity of TRPC6 protein] (PMID 17603544)

Effects on cell and tissue processes:
- the compound inhibits the reaction [APP protein modified form results in increased apoptotic DNA fragmentation], in Cerebral Cortex, Neurons (PMID 10758335)
- the compound inhibits the reaction [APP protein modified form results in increased apoptotic process], in Cerebral Cortex, Neurons (PMID 10758335)
- the compound inhibits the reaction [domoic acid results in increased apoptotic process], in Cerebellum, Neurons (PMID 19200344)
- the compound results in increased calcium activated cation channel activity, in Colon, Intestinal Mucosa (PMID 33872679)
- [the compound results in increased calcium activated cation channel activity] which results in increased positive regulation of potassium ion transmembrane transport, in Colon, Intestinal Mucosa (PMID 33872679)
- Clotrimazole inhibits the reaction [the compound results in increased calcium activated cation channel activity], in Colon, Intestinal Mucosa (PMID 33872679)
- Clotrimazole inhibits the reaction [[the compound results in increased calcium activated cation channel activity] which results in increased positive regulation of potassium ion transmembrane transport], in Colon, Intestinal Mucosa (PMID 33872679)
- Nimodipine inhibits the reaction [the compound results in increased calcium activated cation channel activity], in Colon, Intestinal Mucosa (PMID 33872679)
- [Nimodipine inhibits the reaction [the compound results in increased calcium activated cation channel activity]] which results in increased positive regulation of potassium ion transmembrane transport, in Colon, Intestinal Mucosa (PMID 33872679)
- [the compound results in increased activity of TRPC1 protein] which affects cellular calcium ion homeostasis, in HEK293 Cells (PMID 19289841)
- [[the compound results in increased activity of TRPC1 protein] which affects cellular calcium ion homeostasis] which results in increased abundance of Calcium, in HEK293 Cells, Intracellular Space (PMID 19289841)
- [the compound results in increased activity of TRPC2 protein] which affects cellular calcium ion homeostasis, in HEK293 Cells (PMID 19289841)
- [[the compound results in increased activity of TRPC2 protein] which affects cellular calcium ion homeostasis] which results in increased abundance of Calcium, in HEK293 Cells, Intracellular Space (PMID 19289841)
- [the compound results in increased activity of TRPC3 protein] which affects cellular calcium ion homeostasis, in HEK293 Cells (PMID 19289841)
- [[the compound results in increased activity of TRPC3 protein] which affects cellular calcium ion homeostasis] which results in increased abundance of Calcium, in HEK293 Cells, Intracellular Space (PMID 19289841)
- [the compound results in increased activity of TRPC4 protein] which affects cellular calcium ion homeostasis, in HEK293 Cells (PMID 19289841)
- [[the compound results in increased activity of TRPC4 protein] which affects cellular calcium ion homeostasis] which results in increased abundance of Calcium, in HEK293 Cells, Intracellular Space (PMID 19289841)
- ethyl-1-(4-(2*3*3-trichloroacrylamide)phenyl)-5-(trifluoromethyl)-1H-pyrazole-4-carboxylate inhibits the reaction [[[the compound results in increased activity of TRPC3 protein] which affects cellular calcium ion homeostasis] which results in increased abundance of Calcium], in HEK293 Cells, Intracellular Space (PMID 19289841)
- [the compound results in increased activity of TRPC3 protein] which affects channel activity, in HEK293 Cells (PMID 19289841)
- [the compound results in increased activity of TRPC6 protein] which affects channel activity, in HEK293 Cells (PMID 19289841)
- ethyl-1-(4-(2*3*3-trichloroacrylamide)phenyl)-5-(trifluoromethyl)-1H-pyrazole-4-carboxylate inhibits the reaction [[the compound results in increased activity of TRPC3 protein] which affects channel activity], in HEK293 Cells (PMID 19289841)
- (3R)-((2,3-dihydro-5-methyl-3-((4-morpholinyl)methyl)pyrrolo-(1,2,3-de)-1,4-benzoxazin-6-yl)(1-naphthalenyl))methanone inhibits the reaction [the compound affects chemical synaptic transmission, postsynaptic], in CA1 Region, Hippocampal (PMID 30334291)
- ANA 12 compound inhibits the reaction [BDNF protein inhibits the reaction [the compound affects chemical synaptic transmission, postsynaptic]], in CA1 Region, Hippocampal (PMID 30334291)
- BDNF protein inhibits the reaction [the compound affects chemical synaptic transmission, postsynaptic], in CA1 Region, Hippocampal (PMID 30334291)
- the compound affects chemical synaptic transmission, postsynaptic, in CA1 Region, Hippocampal (PMID 30334291)
- Rimonabant inhibits the reaction [BDNF protein inhibits the reaction [the compound affects chemical synaptic transmission, postsynaptic]], in CA1 Region, Hippocampal (PMID 30334291)
- staurosporine aglycone inhibits the reaction [BDNF protein inhibits the reaction [the compound affects chemical synaptic transmission, postsynaptic]], in CA1 Region, Hippocampal (PMID 30334291)
- 6-t-butyl-2-(furan-2-carboxamido)-4,5,6,7-tetrahydrobenzo(b)thiophene-3-carboxylic acid inhibits the reaction [the compound results in increased chloride transmembrane transport], in Colon, Intestinal Mucosa (PMID 33872679)
- the compound results in increased chloride transmembrane transport, in Colon, Intestinal Mucosa (PMID 33872679)
- Nimodipine inhibits the reaction [the compound results in increased chloride transmembrane transport], in Colon, Intestinal Mucosa (PMID 33872679)
- the compound results in decreased excitatory postsynaptic potential, in CA1 Region, Hippocampal, Neurons (PMID 21160001)
- CHRM4 affects the reaction [the compound results in decreased excitatory postsynaptic potential], in CA1 Region, Hippocampal, Neurons (PMID 21160001)
- the compound results in increased histamine secretion mediated by immunoglobulin, in Urine (PMID 17296442)
- suplatast tosilate inhibits the reaction [the compound results in increased histamine secretion mediated by immunoglobulin], in Urine (PMID 17296442)
- APP affects the reaction [the compound results in increased inhibitory postsynaptic potential], in Prefrontal Cortex, Pyramidal Cells (PMID 12746438)
- the compound results in increased inhibitory postsynaptic potential, in Prefrontal Cortex, Pyramidal Cells (PMID 12746438)
- the compound results in increased positive regulation of gastro-intestinal system smooth muscle contraction, in Ileum (PMID 33872679)
- Nimodipine inhibits the reaction [the compound results in increased positive regulation of gastro-intestinal system smooth muscle contraction], in Ileum (PMID 33872679)
- the compound results in increased positive regulation of pancreatic amylase secretion, in Pancreas, Acinar Cells, Cells, Cultured (PMID 25035110)
- PTHLH protein promotes the reaction [the compound results in increased positive regulation of pancreatic amylase secretion], in Pancreas, Acinar Cells, Cells, Cultured (PMID 25035110)
- the compound results in increased positive regulation of smooth muscle contraction, in Urinary Bladder, Muscle, Smooth (PMID 36736438)
- Escitalopram inhibits the reaction [the compound results in increased positive regulation of smooth muscle contraction], in Urinary Bladder, Muscle, Smooth (PMID 36736438)
- 9-phenanthrol inhibits the reaction [the compound results in increased smooth muscle contraction], in Urinary Bladder, Muscle, Smooth (PMID 30518701)
- the compound results in increased smooth muscle contraction, in Ileum, Muscle, Smooth (PMID 30518701)
- the compound results in increased smooth muscle contraction, in Urinary Bladder, Muscle, Smooth (PMID 30518701)
- Atropine inhibits the reaction [the compound results in decreased synaptic transmission, cholinergic], in Auditory Cortex (PMID 11032989)
- the compound results in decreased synaptic transmission, cholinergic, in Auditory Cortex (PMID 11032989)
- the compound results in increased vasoconstriction, in Trachea (PMID 27216000)
- the compound results in increased vasoconstriction, in Urinary Bladder (PMID 39378958)
- Cyclophosphamide promotes the reaction [the compound results in increased vasoconstriction], in Urinary Bladder (PMID 39378958)
- fosaprepitant inhibits the reaction [Cyclophosphamide promotes the reaction [the compound results in increased vasoconstriction]], in Urinary Bladder (PMID 39378958)
- Isoproterenol inhibits the reaction [the compound results in increased vasoconstriction], in Trachea (PMID 27216000)
- the compound results in increased vasodilation, in Aorta (PMID 25425331)

Compound: Carbachol (MeSH D002217)
